Tryptophan metabolism in Escherichia coli BW2952
Subsystem of iBWG_1329, a genome-scale metabolic model of Escherichia coli BW2952. It holds 1 reaction and 1 gene.

- 2-Oxoglutarate + L-Tryptophan ⇌ L-Glutamate + Indolepyruvate C11H8NO3 in the cytosol. Tryptophan transaminase (EC 2.6.1.27), encoded by BWG_RS20880. Rhea 14095, 14094; KEGG R00684; MetaNetX MNXR104947.